[glycine cleavage system H]-N6-lipoyl-L-lysine:[lipoyl-carrier protein]-L-lysine lipoyltransferase
KEGG reaction R12426

Equation
Lipoylprotein + Lipoyl-carrier protein E2 <=> Glycine cleavage system H + Enzyme N6-(lipoyl)lysine

Compounds
* Lipoylprotein (C02051, C8H14NOS2R)
* Enzyme N6-(lipoyl)lysine (C15972, C8H14NOS2R)
* Glycine cleavage system H (C22157, NH2R)
* Lipoyl-carrier protein E2 (C22158, NH2R)

Pathways
* Lipoic acid metabolism (map00785)
* Metabolic pathways (map01100)

Enzymes
* Transferred to (EC 2.3.1.200)

Orthologs
* lipoyl amidotransferase (lipL, K18821)
